Pathway figure: Gene-level alterations in muscle-invasive bladder cancer in the context of curated pathways
Paper: The clinical applications of the cancer genome atlas project for bladder cancer. Chad J. Creighton. Expert Rev Anticancer Ther. 2018 Oct;18(10):973-980. PMC6295312, F1
Candidate Homo sapiens genes, from OCR of the figure and alias matching: PTEN, KEAP1, CUL3, EGFR, ERBB2, ERBB3, ERBB4, PDGFRA, FGFR1, FGFR2, FGFR4, FGFR3, IGF1R, KIT, INPP4B, RET, ROS1, ALK, FLT3, NTRK1, JAK2, AKT1, PPP2R1A, CBL, ERRFI1, ABL1, SOS1, NF1, RASA1, STK11, TSC1, RHEB, PTPN11, RIT1, RICTOR, MTOR, RPTOR, TGFBR2, TGFBR1, ACVR1B, ACVR2A, ARAF, BRAF, RAF1, SMAD3, SMAD2, RAC1, MAPK1, MAP2K2, MAP2K1, SMAD4, MDM2, MDM4, CDKN2A, ATM, MYC, WIF1, SFRP1, MYCN, MYCL, RPS6KA3, RNF43, DKK4, DKK1, DKK2, DKK3, LRP5, ZNRF3, MAX, MGA, GSK3B, AXIN2, AXIN1, CTNNB1, MXD1, MXI1, MNT, APC, AMER1, CDKN2B, CDKN1A, CDKN1B, TCF7, TLE2, TLE3, TLE4, TLE1, TCF7L2, MLX, CCNE1, RB1, CCND1, CCND2, CCND3, MLXIP, E2F1, CDK6, CDK4, DCHS1, DCHS2, FAT2, FAT3, FAT4, FAT1, TAOK2, TAOK3, TAOK1, JAG2, ARRDC1, FBXW7, CUL1, SAV1, STK3, STK4, NF2, LATS1, WWC1, MAML3, KAT2B, CREBBP, CNTN6, EP300, YAP1, PTPN14, CRB1, CRB2, CSNK1E, CSNK1D, DNER, PSEN2, NCOR1, SPEN, KDM5A, TEAD2, MOB1B

Caption: Gene-level alterations in muscle-invasive bladder cancer in the context of curated pathways. Figure adapted from []. Pathway members and interactions in ten selected pathways are shown, where gene-level alterations (e.g. mutations, copy number alterations, fusions, and epigenetic silencing) across the entire TCGA pan-cancer cohort were previously catalogued by the TCGA PanCanAtlas project, with the alteration frequencies for TCGA BLCA cases being represented here. Genes are altered at different frequencies (shading intensity indicating the average frequency of alteration across the TCGA BLCA cohort) by either oncogenic activation (for genes with oncogenic roles, alterations including activating mutations, fusions, and gene amplifications) or tumor suppressor inactivation (for genes with tumor suppressive roles, alterations including inactivating mutations, epigenetic silencing, and gene deletions). Italicized genes without boxes denote genes with close to 0% alteration frequencies.
